Curated chemical-gene interactions, Comparative Toxicogenomics Database
Organism: Gallus gallus

Interactions in context:
- the compound affects the reaction [BRCA1 protein affects the susceptibility to Doxorubicin] (PMID 32876438)
- the compound affects the reaction [BRCA2 protein affects the susceptibility to Doxorubicin] (PMID 32876438)

Effects on cell and tissue processes:
- the compound affects the reaction [BRCA1 protein affects the reaction [Doxorubicin results in decreased cellular metabolic process]], in Lymphocytes, Cell Line, Tumor (PMID 32876438)
- the compound affects the reaction [BRCA2 protein affects the reaction [Doxorubicin results in decreased cellular metabolic process]], in Lymphocytes, Cell Line, Tumor (PMID 32876438)

Compound: Methenamine (MeSH D008709)
